A drug group

Class:
Blood modifier agent
DG02016  Hemostatics
DG02014  Blood coagulation accelerant

The drug group described above: Blood coagulation factor
KEGG drug group DG02013

Members:
Human fibrinogen
C00393  Fibrinogen
D08792  Freeze-dried human fibrinogen  <JP>
Blood coagulation factor VIII
D08798  Freeze-dried human blood-coagulation factor VIII  <JP>
D05401  Octocog alfa (INN); Octocog alfa (genetical recombination) (JAN)
D05409  Rurioctocog alfa (genetical recombination) (JAN)  <JP>
D08232  Moroctocog alfa (INN)
D10227  Turoctocog alfa (INN); Turoctocog alfa (genetical recombination) (JAN)  <JP>
D10539  Efraloctocog alfa (genetical recombination) (JAN)  <JP>
D10758  Turoctocog alfa pegol (genetical recombination) (JAN)  <JP>
D10759  Damoctocog alfa pegol (INN); Damoctocog alfa pegol (genetical recombination) (JAN)  <JP>
D10760  Rurioctocog alfa pegol (genetical recombination) (JAN)  <JP>
D10771  Octocog beta (genetical recombination) (JAN)  <JP>
D10818  Lonoctocog alfa (INN); Lonoctocog alfa (genetical recombination) (JAN)  <JP>
D10830  Efmoroctocog alfa (INN)
D10831  Susoctocog alfa (INN); Susoctocog alfa (genetical recombination) (JAN)  <JP>
D10842  Simoctocog alfa (INN); Simoctocog alfa (genetical recombination) (JAN)  <JP>
D12441  Efanesoctocog alfa (INN); Efanesoctocog alfa (genetical recombination) (JAN)  <JP>
Blood coagulation factor IX
D08797  Freeze-dried human blood-coagulation factor IX  <JP/US>
D08794  Human blood-coagulation factor IX complex, dried  <JP>
D05201  Nonacog alfa (USAN/INN); Nonacog alfa (genetical recombination) (JAN)  <JP>
D10401  Trenonacog alfa (USAN/INN)
D10538  Nonacog gamma (INN); Nonacog gamma (genetical recombination) (JAN)
D10757  Nonacog beta pegol (INN); Nonacog beta pegol (genetical recombination) (JAN)  <JP>
D10770  Albutrepenonacog alfa (INN); Albutrepenonacog alfa (genetical recombination) (JAN)  <JP>
D10522  Eftrenonacog alfa (INN); Eftrenonacog alfa (genetical recombination) (JAN)  <JP>
Blood coagulation factor VII
D00172  Eptacog alfa (INN); Eptacog alfa (activated) (genetical recombination) (JAN)  <JP/US>
D10139  Vatreptacog alfa (activated) (genetical recombination) (JAN); Vatreptacog alfa (activated) (INN)
D08802  Human blood-coagulation factor XIII fraction, dried  <JP>
D08681  Vonicog alfa (USAN); Vonicog alfa (genetical recombination) (JAN)  <JP>
D10532  Catridecacog (INN); Catridecacog (genetical recombination) (JAN)  <JP>
D12434  Valoctocogene roxaparvovec (USAN/INN)
D12500  Etranacogene dezaparvovec (USAN/INN)  <US>
D12908  Fidanacogene elaparvovec (USAN/INN)
